References for The TMEM132 (TMEM132) Family (TC 8.A.143)

Gu, S., D. Knowland, J.A. Matta, M.L. O''Carroll, W.B. Davini, M. Dhara, H.J. Kweon, and D.S. Bredt. (2020). Hair cell α9α10 nicotinic acetylcholine receptor functional expression regulated by ligand binding and deafness gene products. Proc. Natl. Acad. Sci. USA 117: 24534-24544.
Liu, H., J. Barnes, E. Pedrosa, N.S. Herman, F. Salas, P. Wang, D. Zheng, and H.M. Lachman. (2020). Transcriptome analysis of neural progenitor cells derived from Lowe syndrome induced pluripotent stem cells: identification of candidate genes for the neurodevelopmental and eye manifestations. J Neurodev Disord 12: 14.
Sanchez-Pulido, L. and C.P. Ponting. (2018). TMEM132: an ancient architecture of cohesin and immunoglobulin domains define a new family of neural adhesion molecules. Bioinformatics 34: 721-724.